MNXR204864: reaction in the MetaNetX namespace

Reaction: UDP (MNXM1102128) + keratan sulfate II biosynthesis, precursor 4 (MNXM1560652) + H(+) (MNXM1) = UDP-alpha-D-galactose (MNXM1104754) + keratan sulfate II biosynthesis, precursor 3 (MNXM1560651)
Mass and charge balanced.

The same reaction in each source database:
- VMH G14T19g: UDP-D-galactose(2-) + keratan sulfate II biosynthesis, precursor 3 => h + UDP + keratan sulfate II biosynthesis, precursor 4
